EC 3.6.1.23: dUTP diphosphatase (BRENDA) (part 3 of 12)
Reaction: dUTP + H2O = dUMP + diphosphate

Substrates and products:
- alpha,beta-imido dUTP is a non-hydrolysable substrate; Saccharomyces cerevisiae [Tchigvintsev 2011]
- comparison of the Drosophila melanogaster and the Escherichia coli enzymes; Drosophila melanogaster, Escherichia coli [Kovari 2004b]
- no activity with dUMP; Escherichia coli, white spot syndrome virus [Zang 2018]
- no hydrolysis of dUDP; Drosophila melanogaster [Kovari 2004a]
- substrate specificity, no hydrolysis of canonical NTPs, overview; Staphylococcus aureus, Escherichia coli, Saccharomyces cerevisiae, Trypanosoma cruzi, Leishmania major, Campylobacter jejuni, Mycobacterium tuberculosis, Mycobacterium tuberculosis H37Rv [Galperin 2006]
- the bifunctional dCTP deaminase:dUTPase shows very similar affinities for dCTP and deoxyuridine triphosphate as substrates, overview; Mycobacterium tuberculosis, Mycobacterium tuberculosis H37Rv [Helt 2008]
- the enzyme binds non-cooperatively to 2'-dUMP; Leishmania major [Dominguez-Perez 2004]
- the enzyme cannot hydrolyze alpha-beta-imido-dUTP; Mycobacterium tuberculosis, Mycolicibacterium smegmatis, Mycolicibacterium smegmatis mc(2)155 / ATCC 700084, Mycobacterium tuberculosis H37Rv [Pecsi 2012]
- the enzyme does not hydrolyze dATP, dTTP, dCTP, or dGTP; African swine fever virus [Li 2019b]
- 2',3'-dideoxyUTP + H2O -> 2',3'-dideoxy-UMP + diphosphate (76% of the activity with dUTP); Homo sapiens [Ingraham 1982]
- 2'-deoxy-5-fluoro-UTP + H2O -> 2'-deoxy-5-fluoro-UMP + diphosphate (most specific substrate); Homo sapiens, Plasmodium falciparum [Quesada-Soriano 2010]
- 6-azaUTP + H2O -> 6-azaUMP + diphosphate (39% of the activity with dUTP); Homo sapiens [Ingraham 1982]
- alpha,beta-imido-dUTP + H2O -> dUMP + amino-diphosphate; Mason-Pfizer monkey virus [Barabas 2013]
- araUTP + H2O -> araUMP + diphosphate (90% of the activity with dUTP); Homo sapiens [Ingraham 1982]
- beta-L-2'-dUTP + H2O -> beta-L-2'-dUMP + diphosphate; Homo sapiens, Plasmodium falciparum [Quesada-Soriano 2010]
- dATP + H2O -> dAMP + diphosphate; Homo sapiens, Plasmodium falciparum, Dugesia ryukyuensis [Quesada-Soriano 2010, Alam 2019]
- dATP + H2O -> dAMP + diphosphate (low activity); Leishmania major [Hidalgo-Zarco 2001]
- dCTP + H2O -> dCMP + diphosphate; equine infectious anemia virus, Human alphaherpesvirus 1, Drosophila melanogaster, Homo sapiens, Plasmodium falciparum, Dugesia ryukyuensis [Nord 1997, Bjoernberg 1996, Bergman 1998, Kovari 2004a, Quesada-Soriano 2010, Alam 2019]
- dCTP + H2O -> dCMP + diphosphate (about 10fold lower activity with dCTP compared to dUTP); Thermococcus onnurineus [Cho 2007]
- dCTP + H2O -> dCMP + diphosphate (low activity); Leishmania major [Hidalgo-Zarco 2001]
- dCTP + H2O -> dCMP + diphosphate (no activity); Allium cepa [Pardo 1990]
- dGTP + H2O -> dGMP + diphosphate; Homo sapiens, Plasmodium falciparum, Dugesia ryukyuensis [Quesada-Soriano 2010, Alam 2019]
- dGTP + H2O -> dGMP + diphosphate (low activity); Leishmania major [Hidalgo-Zarco 2001]
- dITP + H2O -> dIMP + diphosphate (shows also significant activity against dITP); Saccharomyces cerevisiae [Tchigvintsev 2011]
- dTTP + H2O -> dTMP + diphosphate; equine infectious anemia virus, Human alphaherpesvirus 1, mouse mammary tumor virus, Methanocaldococcus jannaschii, Drosophila melanogaster, Homo sapiens, Plasmodium falciparum, Dugesia ryukyuensis [Nord 1997, Bjoernberg 1996, Bergman 1998, Huffman 2003, Kovari 2004a, Quesada-Soriano 2010, Alam 2019]
- dTTP + H2O -> dTMP + diphosphate (low activity); Leishmania major [Hidalgo-Zarco 2001]
- dTTP + H2O -> dTMP + diphosphate (no activity); Allium cepa [Pardo 1990]
- dUDP + H2O -> deoxyuridine + diphosphate; Escherichia coli [Larsson 1996b]
- dUDP + H2O -> deoxyuridine + diphosphate (the enzyme is highly specific for deoxyuridine nucleotides); Homo sapiens, Campylobacter jejuni [Musso-Buendia 2009]
- dUDP + H2O -> dUMP + phosphate; Leishmania major, Trypanosoma cruzi [Camacho 2000, Bernier-Villamor 2002, Hidalgo-Zarco 2001, Harkiolaki 2004]
- dUTP + H2O -> dUMP + diphosphate; Mycoplasma mycoides, Escherichia coli, Escherichia coli R2, Escherichia coli B / ATCC 11303, Mus musculus, Bacillus subtilis, Homo sapiens, Rattus norvegicus, Human alphaherpesvirus 1, Acholeplasma laidlawii, Acholeplasma laidlawii B-PG9, Human gammaherpesvirus 4, Drosophila melanogaster, Human alphaherpesvirus 2, Escherichia coli overproducing, equine infectious anemia virus, feline immunodeficiency virus, Leishmania major, Vaccinia virus, Trypanosoma cruzi, human endogenous retrovirus, Sulfolobus islandicus rod-shaped virus 1, mouse mammary tumor virus, Allium cepa, Methanocaldococcus jannaschii, Saccharomyces cerevisiae, Mycobacterium tuberculosis, Mycobacterium tuberculosis H37Rv, Campylobacter jejuni, Herpesviridae sp., Rana grylio iridovirus, Arabidopsis thaliana, Plasmodium falciparum, Trypanosoma brucei, Trypanosoma brucei 427, Chlorella virus, Chlorella virus IL-3A, Trypanosoma brucei 927/4, Sulfolobus virus STSV2, Mason-Pfizer monkey virus [Neale 1983, Greenberg 1962, Bertani 1963, Grindey 1971, Price 1975, Shlomai 1978, Williams 1979, Wist 1979, Taylor 1980, Hokari 1982, Ingraham 1982, Lundberg 1983, Caradonna 1984, Williams 1984a, Williams 1984b, Williams 1985a, Williams 1985b, Giroir 1987, Williams 1987, Hoffmann 1987, Hokari 1987, El-Hajj 1988, Dauter 1999, Prasad 1996, Larsson 1996a]
- dUTP + H2O -> dUMP + diphosphate; further papers [Camacho 2000, Larsson 1996b, Roseman 1996, Ladner 1996, Bernier-Villamor 1999, Nord 1997, Harris 1999, McIntosh 1992, Shao 1997, Wagaman 1993, Prangishvili 1998, Bjoernberg 1996, Pardo 1990, Bergman 1998, Huffman 2003, Han 2001, Persson 2001, Bernier-Villamor 2002, Takacs 2004, Kovari 2004a, Barabas 2004, Chan 2004, Moroz 2004, Mustafi 2003, Hidalgo-Zarco 2001]
- dUTP + H2O -> dUMP + diphosphate; further papers [Harkiolaki 2004, Bekesi 2004, Davison 2005, Zhao 2007, Bajaj 2007, Kajimoto 2008, Jiang 2006, Varga 2007, Muha 2009, McCarthy 2009, Castillo-Acosta 2008, Homma 2009, Siggaard 2009, Merenyi 2010, Takacs 2010, Freeman 2009, Palmen 2010, Pecsi 2010, Tchigvintsev 2011, Recio 2011, Ramalho 2011, Miyakoshi 2012, Miyahara 2012, Hemsworth 2013, Zhu 2014]
- dUTP + H2O -> dUMP + diphosphate; further papers [Barabas 2013]
- dUTP + H2O -> dUMP + diphosphate (catalysis proceeds by way of an SN2 mechanism, a water molecule initiates in-line nucleophilic attack, conformational changes during the reaction take place in the C-terminus. The dUTPase binding pocket is highly specific for uracil, structural basis, overview. Phosphate chain coordination involves Mg2+ and is analogous to that of DNA polymerases. Catalytically competent and noncompetent conformation of the bound substrate, nodelling, overview); Homo sapiens [Vertessy 2009]
- dUTP + H2O -> dUMP + diphosphate (dUTPase catalyzes the hydrolysis of the alpha,beta-diphosphate bond of dUTP); Plasmodium falciparum [Quesada-Soriano 2008]
- dUTP + H2O -> dUMP + diphosphate (development of a robust and continuous dUTPase enzyme activity assay method using phenolred indicator, overview); Mycobacterium tuberculosis, Mycobacterium tuberculosis H37Rv [Varga 2008]
- dUTP + H2O -> dUMP + diphosphate (highest activity); Dugesia ryukyuensis [Alam 2019]
- dUTP + H2O -> dUMP + diphosphate (most specific substrate); Homo sapiens, Plasmodium falciparum [Quesada-Soriano 2010]
- dUTP + H2O -> dUMP + diphosphate (preferred substrate); Thermococcus onnurineus [Cho 2007]
- dUTP + H2O -> dUMP + diphosphate (substrate binding structure analysis, overview); Trypanosoma cruzi [Stout 2004]
- dUTP + H2O -> dUMP + diphosphate (substrate binding structure, the strictly conserved residue Ser72 is involved in phosphate chain binding, overview); Escherichia coli [Kovari 2008]
- dUTP + H2O -> dUMP + diphosphate (substrate synthesis, overview, the enzymatic cycle is limited by a single rate-limiting step that occurs before or is concomitant with proton release); Homo sapiens [Toth 2007]
- dUTP + H2O -> dUMP + diphosphate (the enzyme is highly specific for dUTP); Paramecium bursaria Chlorella virus 1, Drosophila melanogaster, Escherichia coli, Plasmodium falciparum, Shrimp white spot syndrome virus [Zhang 2005, Kovari 2004b, Whittingham 2005, Liu 2005]
- dUTP + H2O -> dUMP + diphosphate (the enzyme is highly specific for deoxyuridine nucleotides); Homo sapiens, Campylobacter jejuni [Musso-Buendia 2009]
- dUTP + H2O the enzyme is essential in the lytic cycle of the virus; products: dUMP + diphosphate; Human gammaherpesvirus 4 [Tarbouriech 2006]
- dUTP + H2O the enzyme is highly specific for dUTP; products: dUMP + diphosphate; Human gammaherpesvirus 4 [Tarbouriech 2006]
- dUTP-Co2+ + H2O -> dUMP-Co2+ + diphosphate; Plasmodium falciparum [Quesada-Soriano 2008]
- dUTP-Mg2+ + H2O -> dUMP-Mg2+ + diphosphate; Plasmodium falciparum [Quesada-Soriano 2008]
- dUTP-Mn2+ + H2O -> dUMP-Mn2+ + diphosphate; Plasmodium falciparum [Quesada-Soriano 2008]
- dUTPalphaS + H2O -> dUMP + thiodiphosphate; Human alphaherpesvirus 1 [Bergman 1998]
- UTP + H2O -> UMP + diphosphate; equine infectious anemia virus, Human alphaherpesvirus 1, mouse mammary tumor virus, Homo sapiens, Plasmodium falciparum [Nord 1997, Bjoernberg 1996, Bergman 1998, Quesada-Soriano 2010]
- UTP + H2O -> UMP + diphosphate (at about 3% of the activity with dUTP); Rattus norvegicus [Hokari 1982]
- UTP + H2O -> UMP + diphosphate (substrate for mutant enzyme Y88A); Saccharomyces cerevisiae [Tchigvintsev 2011]

References:
[Neale 1983] Neale, G.A.M.; Mitchell, A.; Finch, L.R. Enzymes of pyrimidine deoxyribonucleotide metabolism in Mycoplasma mycoides subsp. mycoides (1983), J. Bacteriol., 156, 1001-1005.
[Greenberg 1962] Greenberg, R.G.; Somerville, R.L. Deoxyuridylate kinase activity and deoxyuridinetriphosphatase in Escherichia coli (1962), Biochemistry, 48, 247-257.
[Bertani 1963] Bertani, L.E.; Haeggmark, A.; Reichard, P. Enzymatic synthesis of deoxyribonucleotides. II. Formation and interconversion of deoxyuridine phosphates (1963), J. Biol. Chem., 238, 3407-3413.
[Grindey 1971] Grindey, G.B.; Nichol, Ch.A. Mammalian deoxyuridine 5-triphosphate pyrophosphatase (1971), Biochim. Biophys. Acta, 240, 180-183.
[Price 1975] Price, A.R.; Frato, J. Bacillus subtilis deoxyuridinetriphosphatase and its bacteriophage PBS2-induced inhibitor (1975), J. Biol. Chem., 250, 8804-8811.
[Shlomai 1978] Shlomai, J.; Kornberg, A. Deoxyuridine triphosphatase of Escherichia coli. Purification, properties, and use as a reagent to reduce uracil incorporation into DNA (1978), J. Biol. Chem., 253, 3305-3312.
[Williams 1979] Williams, M.V.; Cheng, Y. Human deoxyuridine triphosphate nucleotidohydrolase. Purification and characterization of the deoxyuridine triphosphate nucleotidohydrolase from acute lymphocytic leukemia (1979), J. Biol. Chem., 254, 2897-2901.
[Wist 1979] Wist, E. Partial purification of deoxyuridine triphosphate nucleotidohydrolase and its effect on DNA synthesis in isolated HeLa cell nuclei (1979), Biochim. Biophys. Acta, 565, 98-106.
[Taylor 1980] Taylor, A.F.; Siliciano, P.G.; Weiss, B. Cloning of the dut (deoxyuridine triphosphatase) gene of Escherichia coli (1980), Gene, 9, 321-336.
[Hokari 1982] Hokari, S.; Sakagishi, Y.; Tsukada, K. Enhanced activity of deoxyuridine 5'-triphosphatase in regenerating rat liver (1982), Biochem. Biophys. Res. Commun., 108, 95-101.
[Ingraham 1982] Ingraham, H.A.; Goulian, M. Deoxyuridine triphosphatase: a potential site of interaction with pyrimidine nucleotide analogues (1982), Biochem. Biophys. Res. Commun., 109, 746-752.
[Lundberg 1983] Lundberg, L.G.; Karlstroem, O.H.; Nyman, P.O.; Neuhard, J. Isolation and characterization of the dut gene of Escherichia coli. I. Cloning in thermoinducible plasmids (1983), Gene, 22, 115-126.
[Caradonna 1984] Caradonna, S.J.; Adamkiewicz, D.M. Purification and properties of the deoxyuridine triphosphate nucleotidohydrolase enzyme derived from HeLa S3 cells. Comparison to a distinct dUTP nucleotidohydrolase induced in herpes simplex virus-infected HeLa S3 cells (1984), J. Biol. Chem., 259, 5459-5464.
[Williams 1984a] Williams, M.V.; Pollack, J.D. Purification and characterization of a dUTPase from Acholeplasma laidlawii B-PG9 (1984), J. Bacteriol., 159, 278-282.
[Williams 1984b] Williams, M.V. Deoxyuridine triphosphate nucleotidohydrolase induced by herpes simplex virus type 1. Purification and characterization of induced enzyme (1984), J. Biol. Chem., 259, 10080-10084.
[Williams 1985a] Williams, M.V.; Pollack, J.D. Pyrimidine deoxyribonucleotide metabolism in Acholeplasma laidlawii B-PG9 (1985), J. Bacteriol., 161, 1029-1033.
[Williams 1985b] Williams, M.V.; Holliday, J.; Glaser, R. Induction of a deoxyuridine triphosphate nucleotidohydrolase activity in Epstein-Barr virus-infected cells (1985), Virology, 142, 326-333.
[Giroir 1987] Giroir, L.E.; Deutsch, W.A. Drosophila deoxyuridine triphosphatase. Purification and characterization (1987), J. Biol. Chem., 262, 130-134.
[Williams 1987] Williams, M.V.; Parris, D.S. Characterization of a herpes simplex virus type 2 deoxyuridine triphosphate nucleotidohydrolase and mapping of a gene conferring type specificity for the enzyme (1987), Virology, 156, 282-292.
[Hoffmann 1987] Hoffmann, I.; Widstroem, J.; Zeppezauer, M.; Nyman, P.O. Overproduction and large-scale preparation of deoxyuridine triphosphate nucleotidohydrolase from Escherichia coli (1987), Eur. J. Biochem., 164, 45-51.
[Hokari 1987] Hokari, S.; Sakagishi, Y. Purification and characterization of deoxyuridine triphosphate nucleotidohydrolase from anemic rat spleen: a trimer composition of the enzyme protein (1987), Arch. Biochem. Biophys., 253, 350-356.
[El-Hajj 1988] El-Hajj, H.H.; Zhang, H.; Weiss, B. Lethality of a dut (deoxyuridine triphosphatase) mutation in Escherichia coli (1988), J. Bacteriol., 170, 1069-1075.
[Dauter 1999] Dauter, Z.; Persson, R.; Rosengren, A.M.; Nyman, P.O.; Wilson, K.S.; Cedergren-Zeppezauer, E.S. Crystal structure of UTPase from equine infectious anaemia virus: active site metal binding in a substrate analogue complex (1999), J. Mol. Biol., 15, 655-673.
[Prasad 1996] Prasad, G.S.; McRhee, D.E.; Laco, G.S.; Hasselkus-Light, C.; Elder, J.H.; Stout, C.D. Crystal structure of dUTP pyrophosphatase from feline immunodeficiency virus (1996), Protein Sci., 5, 2429-2437.
[Larsson 1996a] Larsson, G.; Svensson, L.A.; Nyman, P.O. Crystal structure of the Escherichia coli dUTP in complex with a substrate analogue (dUDP) (1996), Nature Struct. Biol., 3, 532-538.
[Camacho 2000] Camacho, A.; Hilgado-Zarco, F.; Bernier-Villamor, V.; Ruiz-PeæRez, L.M.; Gonzalez-Pacanowska, D. Properties of Leishmania major dUTP nucleotidohydrolase, a distinct nucleotide-hydrolysing enzyme in kinetoplastids (2000), Biochem. J., 346, 163-168.
[Larsson 1996b] Larsson, G.; Nyman, P.O.; Kvassman, J.O. Kinetic characterization of dUTPase from Escherichia coli (1996), J. Biol. Chem., 271, 24010-24016.
[Roseman 1996] Roseman, N.A.; Evans, R.K.; Mayer, E.L.; Rossi, M.A.; Slabaugh, M.B. Purification and characterization of the vaccinia virus deoxyuridine triphosphatase expressed in Escherichia coli (1996), J. Biol. Chem., 271, 23506-23511.
[Ladner 1996] Ladner, R.D.; McNulty, D.E.; Carr, S.A.; Roberts, G.D.; Caradonna, S.J. Characterization of distinct nuclear and mitochondrial forms of human deoxyuridine triphosphate nucleotidohydrolase (1996), J. Biol. Chem., 271, 7745-7751.
[Bernier-Villamor 1999] Bernier-Villamor, V.; Camacho, A; Gonzalez-Pacanowska, D.; Cedergren-Zeppezauer, E.; Antson, A.; Wilson, K.S. Crystallization and preliminary X-ray diffraction of Trypanosoma cruzi dUTPase (1999), Acta Crystallogr. Sect. D, 55, 528-530.
[Nord 1997] Nord, J.; Larsson, G.;Kvassman, J.O.; Rosengren, A.M.; Nyman, P.O. dUTPase from the retrovirus equine infectious anemia virus: specificity, turnover and inhibition (1997), FEBS Lett., 414, 271-274.
[Harris 1999] Harris, J.M.; McIntosh, E.M.; Muscat, G.E.O. Structure/function analysis of a dUTPase: catalytic mechanism of a potential chemotherapeutic target (1999), J. Mol. Biol., 288, 275-287.
[McIntosh 1992] McIntosh, E.M.; Ager, D.D.; Gadsen, M.H.; Haynes, R.H. Human dUTP pyrophosphatase: cDNA sequence and potential biological importance of the enzyme (1992), Proc. Natl. Acad. Sci. USA, 89, 8020-8024.
[Shao 1997] Shao, H.; Robek, M.D.; Threadgill, D.S.; Mankowski, L.S.; Cameron , C.E.; Fuller, F.J.; Payne, S.L. Characterization and mutational studies of equine infectious anemia virus dUTPase (1997), Biochim. Biophys. Acta, 1339, 181-191.
[Wagaman 1993] Wagaman, P.C.; Hasselkus-Light, C.S.; Henson, M.; Lerner, D.L.; Phillips, T.R.; Elder, J.H. Molecular cloning and characterization of deoxyuridine triphosphatase from feline immunodeficiency virus (FIV) (1993), Virology, 196, 451-457.
[Prangishvili 1998] Prangishvili, D.; Klenk, H.P.; Jacobs, G.; Schmiechen, A.; Hanselmann, C.; Holz, I.; Zillig, W. Biochemical and phylogenetic characterization of the dUTPase from the archaeal virus SIRV (1998), J. Biol. Chem., 273, 6024-6029.
[Bjoernberg 1996] Bjoernberg, P.; Nyman, P.O. The dUTPases from herpes simplex virus type 1 and mpouse mammary tumour virus are less specific than the Escherichia coli enzyme (1996), J. Gen. Virol., 77, 3107-3111.
[Pardo 1990] Pardo, E.G.; Gutierrez, C Cell cycle-and differentiation stage-dependent variation of dUTPase activity in higher plant cells (1990), Exp. Cell Res., 186, 90-98.
[Bergman 1998] Bergman, A.C.; Nyman, P.O.; Larsson, G. Kinetic properties and stereospecificity of the monomeric dUTPase from herpes simplex virus type 1 (1998), FEBS Lett., 441, 327-330.
[Huffman 2003] Huffman, J.L.; Li, H.; White, R.H.; Tainer, J.A. Structural basis for recognition and catalysis by the bifunctional dCTP deaminase and dUTPase from Methanococcus jannaschii (2003), J. Mol. Biol., 331, 885-896.
[Han 2001] Han, B.W.; Lee, J.Y.; Yang, J.K.; Lee, B.I.; Suh, S.W. Crystallization and preliminary X-ray crystallographic analysis of deoxyuridine triphosphate nucleotidohydrolase from Saccharomyces cerevisiae (2001), Acta Crystallogr. Sect. D, 57, 1147-1149.
[Persson 2001] Persson, R.; Harkiolaki, M.; McGeehan, J.; Wilson, K.S. Crystallization and preliminary crystallographic analysis of deoxyuridine 5'-triphosphate nucleotidohydrolase from Bacillus subtilis (2001), Acta Crystallogr. Sect. D, 57, 876-878.
[Bernier-Villamor 2002] Bernier-Villamor, V.; Camacho, A.; Hidalgo-Zarco, F.; Perez, J.; Ruiz-Perez, L.M.; Gonzalez-Pacanowska, D. Characterization of deoxyuridine 5'-triphosphate nucleotidohydrolase from Trypanosoma cruzi (2002), FEBS Lett., 526, 147-150.
[Takacs 2004] Takacs, E.; Grolmusz, V.K.; Vertessy, B.G. A tradeoff between protein stability and conformational mobility in homotrimeric dUTPases (2004), FEBS Lett., 566, 48-54.
[Kovari 2004a] Kovari, J.; Barabas, O.; Takacs, E.; Bekesi, A.; Dubrovay, Z.; Pongracz, V.; Zagyva, I.; Imre, T.; Szabo, P.; Vertessy, B.G. Altered active site flexibility and a structural metal-binding site in eukaryotic dUTPase: kinetic characterization, folding, and crystallographic studies of the homotrimeric Drosophila enzyme (2004), J. Biol. Chem., 279, 17932-17944.
[Barabas 2004] Barabas, O.; Pongracz, V.; Kovari, J.; Wilmanns, M.; Vertessy, B.G. Structural insights into the catalytic mechanism of phosphate ester hydrolysis by dUTPase (2004), J. Biol. Chem., 279, 42907-42915.
[Chan 2004] Chan, S.; Segelke, B.; Lekin, T.; Krupka, H.; Cho, U.S.; Kim, M.Y.; So, M.; Kim, C.Y.; Naranjo, C.M.; Rogers, Y.C.; Park, M.S.; Waldo, G.S.; Pashkov, I.; Cascio, D.; Perry, J.L.; Sawaya, M.R. Crystal structure of the Mycobacterium tuberculosis dUTPase: insights into the catalytic mechanism (2004), J. Mol. Biol., 341, 503-517.
[Moroz 2004] Moroz, O.V.; Harkiolaki, M.; Galperin, M.Y.; Vagin, A.A.; Gonzalez-Pacanowska, D.; Wilson, K.S. The crystal structure of a complex of Campylobacter jejuni dUTPase with substrate analogue sheds light on the mechanism and suggests the "basic module" for dimeric d(C/U)TPases (2004), J. Mol. Biol., 342, 1583-1597.
[Mustafi 2003] Mustafi, D.; Bekesi, A.; Vertessy, B.G.; Makinen, M.W. Catalytic and structural role of the metal ion in dUTP pyrophosphatase (2003), Proc. Natl. Acad. Sci. USA, 100, 5670-5675.
[Hidalgo-Zarco 2001] Hidalgo-Zarco, F.; Camacho, A.G.; Bernier-Villamor, V.; Nord, J.; Ruiz-Perez, L.M.; Gonzalez-Pacanowska, D. Kinetic properties and inhibition of the dimeric dUTPase-dUDPase from Leishmania major (2001), Protein Sci., 10, 1426-1433.
[Harkiolaki 2004] Harkiolaki, M.; Dodson, E.J.; Bernier-Villamor, V.; Turkenburg, J.P.; Gonzalez-Pacanowska, D.; Wilson, K.S. The crystal structure of Trypanosoma cruzi dUTPase reveals a novel dUTP/dUDP binding fold (2004), Structure, 12, 41-53.
[Dominguez-Perez 2004] Dominguez-Perez, I.; Tellez-Sanz, R.; Leal, I.; Ruiz-Perez, L.M.; Gonzalez-Pacanowska, D.; Garcia-Fuentes, L. Calorimetric determination of thermodynamic parameters of 2-dUMP binding to Leishmania major dUTPase (2004), Biochim. Biophys. Acta, 1702, 33-40.
[Bekesi 2004] Bekesi, A.; Zagyva, I.; Hunyadi-Gulyas, E.; Pongracz, V.; Kovari, J.; Nagy, A.O.; Erdei, A.; Medzihradszky, K.F.; Vertessy, B.G. Developmental regulation of dUTPase in Drosophila melanogaster (2004), J. Biol. Chem., 279, 22362-22370.
[Davison 2005] Davison, A.J.; Stow, N.D. New genes from old: redeployment of dUTPase by herpesviruses (2005), J. Virol., 79, 12880-12892.
[Zhang 2005] Zhang, Y.; Moriyama, H.; Homma, K.; Van Etten, J.L. Chlorella virus-encoded deoxyuridine triphosphatases exhibit different temperature optima (2005), J. Virol., 79, 9945-9953.
[Galperin 2006] Galperin, M.Y.; Moroz, O.V.; Wilson, K.S.; Murzin, A.G. House cleaning, a part of good housekeeping (2006), Mol. Microbiol., 59, 5-19.
[Kovari 2004b] Kovari, J.; Imre, T.; Szabo, P.; Vertessy, B.G. Mechanistic studies of dUTPases (2004), Nucleosides Nucleotides Nucleic Acids, 23, 1475-1479.
[Stout 2004] Stout, C.D. Induced fit, drug design, and dUTPase (2004), Structure, 12, 2-3.
[Whittingham 2005] Whittingham, J.L.; Leal, I.; Nguyen, C.; Kasinathan, G.; Bell, E.; Jones, A.F.; Berry, C.; Benito, A.; Turkenburg, J.P.; Dodson, E.J.; Perez, L.M.; Wilkinson, A.J.; Johansson, N.G.; Brun, R.; Gilbert, I.H.; Pacanowska, D.G.; Wilson, K.S. dUTPase as a platform for antimalarial drug design: structural basis for the selectivity of a class of nucleoside inhibitors (2005), Structure, 13, 329-338.
[Tarbouriech 2006] Tarbouriech, N.; Buisson, M.; Seigneurin, J.; Cusack, S.; Burmeister, W.P. The monomeric dUTPase from Epstein-Barr virus mimics trimeric dUTPases (2006), Structure, 14, 623.
[Liu 2005] Liu, X.; Yang, F. Identification and function of a shrimp white spot syndrome virus (WSSV) gene that encodes a dUTPase (2005), Virus Res., 110, 21-30.
[Zhao 2007] Zhao, Z.; Ke, F.; Gui, J.; Zhang, Q. Characterization of an early gene encoding for dUTPase in Rana grylio virus (2007), Virus Res., 123, 128-137.
[Bajaj 2007] Bajaj, M.; Moriyama, H. Purification, crystallization and preliminary crystallographic analysis of deoxyuridine triphosphate nucleotidohydrolase from Arabidopsis thaliana (2007), Acta Crystallogr. Sect. F, 63, 409-411.
[Varga 2008] Varga, B.; Barabas, O.; Takacs, E.; Nagy, N.; Nagy, P.; Vertessy, B.G. Active site of mycobacterial dUTPase: structural characteristics and a built-in sensor (2008), Biochem. Biophys. Res. Commun., 373, 8-13.
[Kajimoto 2008] Kajimoto, S.; Horie, M.; Manabe, H.; Masuda, Y.; Shibayama-Imazu, T.; Nakajo, S.; Gong, X.F.; Obama, T.; Itabe, H.; Nakaya, K. A tyrosine kinase inhibitor, beta-hydroxyisovalerylshikonin, induced apoptosis in human lung cancer DMS114 cells through reduction of dUTP nucleotidohydrolase activity (2008), Biochim. Biophys. Acta, 1782, 41-50.
[Jiang 2006] Jiang, Y.L.; Chung, S.; Krosky, D.J.; Stivers, J.T. Synthesis and high-throughput evaluation of triskelion uracil libraries for inhibition of human dUTPase and UNG2 (2006), Bioorg. Med. Chem., 14, 5666-5672.
[Varga 2007] Varga, B.; Barabas, O.; Kovari, J.; Toth, J.; Hunyadi-Gulyas, E.; Klement, E.; Medzihradszky, K.F.; Toelgyesi, F.; Fidy, J.; Vertessy, B.G. Active site closure facilitates juxtaposition of reactant atoms for initiation of catalysis by human dUTPase (2007), FEBS Lett., 581, 4783-4788.
[Toth 2007] Toth, J.; Varga, B.; Kovacs, M.; Malnasi-Csizmadia, A.; Vertessy, B.G. Kinetic mechanism of human dUTPase, an essential nucleotide pyrophosphatase enzyme (2007), J. Biol. Chem., 282, 33572-33582.
[Helt 2008] Helt, S.S.; Thymark, M.; Harris, P.; Aagaard, C.; Dietrich, J.; Larsen, S.; Willemoes, M. Mechanism of dTTP inhibition of the bifunctional dCTP deaminase:dUTPase encoded by Mycobacterium tuberculosis (2008), J. Mol. Biol., 376, 554-569.
[Cho 2007] Cho, Y.; Lee, H.S.; Kim, Y.J.; Kang, S.G.; Kim, S.J.; Lee, J.H. Characterization of a dUTPase from the hyperthermophilic archaeon Thermococcus onnurineus NA1 and its application in polymerase chain reaction amplification (2007), Mar. Biotechnol., 9, 450-458.
[Kovari 2008] Kovari, J.; Barabas, O.; Varga, B.; Bekesi, A.; Toelgyesi, F.; Fidy, J.; Nagy, J.; Vertessy, B.G. Methylene substitution at the alpha-beta bridging position within the phosphate chain of dUDP profoundly perturbs ligand accommodation into the dUTPase active site (2008), Proteins, 71, 308-319.
[Vertessy 2009] Vertessy, B.G.; Toth, J. Keeping uracil out of DNA: physiological role, structure and catalytic mechanism of dUTPases (2009), Acc. Chem. Res., 42, 97-106.
[Muha 2009] Muha, V.; Zagyva, I.; Venkei, Z.; Szabad, J.; Vertessy, B.G. Nuclear localization signal-dependent and -independent movements of Drosophila melanogaster dUTPase isoforms during nuclear cleavage (2009), Biochem. Biophys. Res. Commun., 381, 271-275.
[Quesada-Soriano 2008] Quesada-Soriano, I.; Leal, I.; Casas-Solvas, J.M.; Vargas-Berenguel, A.; Baron, C.; Ruiz-Perez, L.M.; Gonzalez-Pacanowska, D.; Garcia-Fuentes, L. Kinetic and thermodynamic characterization of dUTP hydrolysis by Plasmodium falciparum dUTPase (2008), Biochim. Biophys. Acta, 1784, 1347-1355.
[McCarthy 2009] McCarthy, O.; Musso-Buendia, A.; Kaiser, M.; Brun, R.; Ruiz-Perez, L.M.; Johansson, N.G.; Pacanowska, D.G.; Gilbert, I.H. Design, synthesis and evaluation of novel uracil acetamide derivatives as potential inhibitors of Plasmodium falciparum dUTP nucleotidohydrolase (2009), Eur. J. Med. Chem., 44, 678-688.
[Castillo-Acosta 2008] Castillo-Acosta, V.M.; Estevez, A.M.; Vidal, A.E.; Ruiz-Perez, L.M.; Gonzalez-Pacanowska, D. Depletion of dimeric all-alpha dUTPase induces DNA strand breaks and impairs cell cycle progression in Trypanosoma brucei (2008), Int. J. Biochem. Cell Biol., 40, 2901-2913.
[Musso-Buendia 2009] Musso-Buendia, J.A.; Vidal, A.E.; Kasinthan, G.; Nguyen, C.; Carrero-Lerida, J.; Ruiz-Perez, L.M.; Wilson, K.; Johansson, N.G.; Gilbert, I.H.; Gonzalez-Pacanowska, D. Kinetic properties and inhibition of the dimeric dUTPase-dUDPase from Campylobacter jejuni (2009), J. Enzyme Inhib. Med. Chem., 24, 111-116.
[Homma 2009] Homma, K.; Moriyama, H. Crystallization and crystal-packing studies of Chlorella virus deoxyuridine triphosphatase (2009), Acta Crystallogr. Sect. F, 65, 1030-1034.
[Siggaard 2009] Siggaard, J.H.; Johansson, E.; Vognsen, T.; Helt, S.S.; Harris, P.; Larsen, S.; Willemoes, M. Concerted bifunctionality of the dCTP deaminase-dUTPase from Methanocaldococcus jannaschii: a structural and pre-steady state kinetic analysis (2009), Arch. Biochem. Biophys., 490, 42-49.
[Quesada-Soriano 2010] Quesada-Soriano, I.; Casas-Solvas, J.M.; Recio, E.; Ruiz-Perez, L.M.; Vargas-Berenguel, A.; Gonzalez-Pacanowska, D.; Garcia-Fuentes, L. Kinetic properties and specificity of trimeric Plasmodium falciparum and human dUTPases (2010), Biochimie, 92, 178-186.
[Merenyi 2010] Merenyi, G.; Konya, E.; Vertessy, B.G. Drosophila proteins involved in metabolism of uracil-DNA possess different types of nuclear localization signals (2010), FEBS J., 277, 2142-2156.
[Takacs 2010] Takacs, E.; Nagy, G.; Leveles, I.; Harmat, V.; Lopata, A.; Toth, J.; Vertessy, B.G. Direct contacts between conserved motifs of different subunits provide major contribution to active site organization in human and mycobacterial dUTPases (2010), FEBS Lett., 584, 3047-3054.
[Freeman 2009] Freeman, L.; Buisson, M.; Tarbouriech, N.; Van der Heyden, A.; Labbe, P.; Burmeister, W.P. The flexible motif V of Epstein-Barr virus deoxyuridine 5'-triphosphate pyrophosphatase is essential for catalysis (2009), J. Biol. Chem., 284, 25280-25289.
[Palmen 2010] Palmen, L.G.; Kvassman, J.O. Differential inhibition of homotrimeric dUTPases by the 3-azido derivative of dideoxy-UTP (2010), J. Enzyme Inhib. Med. Chem., 25, 146-150.
[Pecsi 2010] Pecsi, I.; Leveles, I.; Harmat, V.; Vertessy, B.G.; Toth, J. Aromatic stacking between nucleobase and enzyme promotes phosphate ester hydrolysis in dUTPase (2010), Nucleic Acids Res., 38, 7179-7186.
[Tchigvintsev 2011] Tchigvintsev, A.; Singer, A.U.; Flick, R.; Petit, P.; Brown, G.; Evdokimova, E.; Savchenko, A.; Yakunin, A.F. Structure and activity of the Saccharomyces cerevisiae dUTP pyrophosphatase DUT1, an essential housekeeping enzyme (2011), Biochem. J., 437, 243-253.
[Recio 2011] Recio, E.; Musso-Buendia, A.; Vidal, A.E.; Ruda, G.F.; Kasinathan, G.; Nguyen, C.; Ruiz-Perez, L.M.; Gilbert, I.H.; Gonzalez-Pacanowska, D. Site-directed mutagenesis provides insights into the selective binding of trityl derivatives to Plasmodium falciparum dUTPase (2011), Eur. J. Med. Chem., 46, 3309-3314.
[Ramalho 2011] Ramalho, T.C.; Caetano, M.S.; Josa, D.; Luz, G.P.; Freitas, E.A.; da Cunha, E.F. Molecular modeling of Mycobacterium tuberculosis dUTpase: docking and catalytic mechanism studies (2011), J. Biomol. Struct. Dyn., 28, 907-917.
[Miyakoshi 2012] Miyakoshi, H.; Miyahara, S.; Yokogawa, T.; Chong, K.T.; Taguchi, J.; Endoh, K.; Yano, W.; Wakasa, T.; Ueno, H.; Takao, Y.; Nomura, M.; Shuto, S.; Nagasawa, H.; Fukuoka, M. Synthesis and discovery of N-carbonylpyrrolidine- or N-sulfonylpyrrolidine-containing uracil derivatives as potent human deoxyuridine triphosphatase inhibitors (2012), J. Med. Chem., 55, 2960-2969.
[Miyahara 2012] Miyahara, S.; Miyakoshi, H.; Yokogawa, T.; Chong, K.T.; Taguchi, J.; Muto, T.; Endoh, K.; Yano, W.; Wakasa, T.; Ueno, H.; Takao, Y.; Fujioka, A.; Hashimoto, A.; Itou, K.; Yamamura, K.; Nomura, M.; Nagasawa, H.; Shuto, S.; Fukuoka, M. Discovery of highly potent human deoxyuridine triphosphatase inhibitors based on the conformation restriction strategy (2012), J. Med. Chem., 55, 5483-5496.
[Pecsi 2012] Pecsi, I.; Hirmondo, R.; Brown, A.C.; Lopata, A.; Parish, T.; Vertessy, B.G.; Toth, J. The dUTPase enzyme is essential in Mycobacterium smegmatis (2012), PLoS ONE, 7, e37461.
[Hemsworth 2013] Hemsworth, G.R.; Gonzalez-Pacanowska, D.; Wilson, K.S. On the catalytic mechanism of dimeric dUTPases (2013), Biochem. J., 456, 81-88.
[Zhu 2014] Zhu, G.; Wei, Y.; Zhang, Q.; Ji, X.; Lin, L. Expression and enzyme activity of Sulfolobus virus dUTPase gene (2014), Chin. J. Appl. Environ. Biol., 20, 712-716.
[Barabas 2013] Barabas, O.; Nemeth, V.; Bodor, A.; Perczel, A.; Rosta, E.; Kele, Z.; Zagyva, I.; Szabadka, Z.; Grolmusz, V.I.; Wilmanns, M.; Vertessy, B.G. Catalytic mechanism of ?-phosphate attack in dUTPase is revealed by X-ray crystallographic snapshots of distinct intermediates, 31P-NMR spectroscopy and reaction path modelling (2013), Nucleic Acids Res., 41, 10542-10555.
[Alam 2019] Alam, M.S.; Moriyama, H.; Matsumoto, M. Enzyme kinetics of dUTPase from the planarian Dugesia ryukyuensis (2019), BMC Res. Notes, 12, 163 .
[Zang 2018] Zang, K.; Li, F.; Ma, Q. The dUTPase of white spot syndrome virus assembles its active sites in a noncanonical manner (2018), J. Biol. Chem., 293, 1088-1099 .
[Li 2019b] Li, C.; Chai, Y.; Song, H.; Weng, C.; Qi, J.; Sun, Y.; Gao, G.F. Crystal structure of African swine fever virus dUTPase reveals a potential drug target (2019), mBio, 10, e02483-19 .